Organism: Prochlorococcus marinus (strain SARG / CCMP1375 / SS120)

Sub-pathway: 5-amino-1-(5-phospho-D-ribosyl)imidazole-4-carboxamide from 5-amino-1-(5-phospho-D-ribosyl)imidazole-4-carboxylate
Step 1 of 2: Phosphoribosylaminoimidazole-succinocarboxamide synthase, gene purC (Pro_1420), UniProt Q7VAN8, EC 6.3.2.6
  5-amino-1-(5-phospho-D-ribosyl)imidazole-4-carboxylate + L-aspartate + ATP = (2S)-2-[5-amino-1-(5-phospho-beta-D-ribosyl)imidazole-4-carboxamido]succinate + ADP + phosphate + 2 H(+) [RHEA:22628]
  Evidence for the pathway: by sequence model

Sub-pathway: 5-formamido-1-(5-phospho-D-ribosyl)imidazole-4-carboxamide from 5-amino-1-(5-phospho-D-ribosyl)imidazole-4-carboxamide (10-formyl THF route)
Step 1 of 1: Bifunctional purine biosynthesis protein PurH, gene purH (Pro_0298), UniProt Q7VDS0, EC 2.1.2.3, 3.5.4.10
  (6R)-10-formyltetrahydrofolate + 5-amino-1-(5-phospho-beta-D-ribosyl)imidazole-4-carboxamide = 5-formamido-1-(5-phospho-D-ribosyl)imidazole-4-carboxamide + (6S)-5,6,7,8-tetrahydrofolate [RHEA:22192]
  IMP + H2O = 5-formamido-1-(5-phospho-D-ribosyl)imidazole-4-carboxamide [RHEA:18445]
  Evidence for the pathway: by sequence model

Sub-pathway: IMP from 5-formamido-1-(5-phospho-D-ribosyl)imidazole-4-carboxamide
Step 1 of 1: Bifunctional purine biosynthesis protein PurH, gene purH (Pro_0298), UniProt Q7VDS0, EC 2.1.2.3, 3.5.4.10
  (6R)-10-formyltetrahydrofolate + 5-amino-1-(5-phospho-beta-D-ribosyl)imidazole-4-carboxamide = 5-formamido-1-(5-phospho-D-ribosyl)imidazole-4-carboxamide + (6S)-5,6,7,8-tetrahydrofolate [RHEA:22192]
  IMP + H2O = 5-formamido-1-(5-phospho-D-ribosyl)imidazole-4-carboxamide [RHEA:18445]
  Evidence for the pathway: by sequence model

Sub-pathway: N(2)-formyl-N(1)-(5-phospho-D-ribosyl)glycinamide from N(1)-(5-phospho-D-ribosyl)glycinamide (formate route)
Step 1 of 1: Formate-dependent phosphoribosylglycinamide formyltransferase, gene purT (Pro_1184), UniProt Q7VBB3, EC 6.3.1.21
  N(1)-(5-phospho-beta-D-ribosyl)glycinamide + formate + ATP => N(2)-formyl-N(1)-(5-phospho-beta-D-ribosyl)glycinamide + ADP + phosphate + H(+) [RHEA:24829]
  Function: Involved in the de novo purine biosynthesis. Catalyzes the transfer of formate to 5-phospho-ribosyl-glycinamide (GAR), producing 5-phospho-ribosyl-N-formylglycinamide (FGAR). Formate is provided by PurU via hydrolysis of 10-formyl-tetrahydrofolate.
  Evidence for the pathway: by sequence model

Sub-pathway: 5-amino-1-(5-phospho-D-ribosyl)imidazole from N(2)-formyl-N(1)-(5-phospho-D-ribosyl)glycinamide
Step 1 of 2: Phosphoribosylformylglycinamidine synthase subunit PurL, gene purL (Pro_0003), UniProt Q7VEK9, EC 6.3.5.3
  N(2)-formyl-N(1)-(5-phospho-beta-D-ribosyl)glycinamide + L-glutamine + ATP + H2O = 2-formamido-N(1)-(5-O-phospho-beta-D-ribosyl)acetamidine + L-glutamate + ADP + phosphate + H(+) [RHEA:17129]
  Location: Cytoplasm
  Function: Part of the phosphoribosylformylglycinamidine synthase complex involved in the purines biosynthetic pathway. Catalyzes the ATP-dependent conversion of formylglycinamide ribonucleotide (FGAR) and glutamine to yield formylglycinamidine ribonucleotide (FGAM) and glutamate. The FGAM synthase complex is composed of three subunits. PurQ produces an ammonia molecule by converting glutamine to glutamate. PurL transfers the ammonia molecule to FGAR to form FGAM in an ATP-dependent manner. PurS interacts with PurQ and PurL and is thought to assist in the transfer of the ammonia molecule from PurQ to PurL.
  Evidence for the pathway: by sequence model
Step 1 of 2: Phosphoribosylformylglycinamidine synthase subunit PurQ, gene purQ (Pro_0854), UniProt Q7VC88, EC 6.3.5.3, 3.5.1.2
  N(2)-formyl-N(1)-(5-phospho-beta-D-ribosyl)glycinamide + L-glutamine + ATP + H2O = 2-formamido-N(1)-(5-O-phospho-beta-D-ribosyl)acetamidine + L-glutamate + ADP + phosphate + H(+) [RHEA:17129]
  L-glutamine + H2O = L-glutamate + NH4(+) [RHEA:15889]
  Location: Cytoplasm
  Function: Part of the phosphoribosylformylglycinamidine synthase complex involved in the purines biosynthetic pathway. Catalyzes the ATP-dependent conversion of formylglycinamide ribonucleotide (FGAR) and glutamine to yield formylglycinamidine ribonucleotide (FGAM) and glutamate. The FGAM synthase complex is composed of three subunits. PurQ produces an ammonia molecule by converting glutamine to glutamate. PurL transfers the ammonia molecule to FGAR to form FGAM in an ATP-dependent manner. PurS interacts with PurQ and PurL and is thought to assist in the transfer of the ammonia molecule from PurQ to PurL.
  Evidence for the pathway: by sequence model
Step 2 of 2: Phosphoribosylformylglycinamidine cyclo-ligase, gene purM (Pro_1745), UniProt Q7V9S9, EC 6.3.3.1
  2-formamido-N(1)-(5-O-phospho-beta-D-ribosyl)acetamidine + ATP = 5-amino-1-(5-phospho-beta-D-ribosyl)imidazole + ADP + phosphate + H(+) [RHEA:23032]
  Location: Cytoplasm
  Evidence for the pathway: by sequence model

Pathway: IMP biosynthesis via de novo pathway (purine metabolism) in Prochlorococcus marinus (strain SARG / CCMP1375 / SS120).
